RHEA:43556: 1,2-dihexadecanoyl-sn-glycero-3-phospho-(1D-myo-inositol-3,4,5-trisphosphate) + H2O = 1,2-dihexadecanoyl-sn-glycero-3-phospho-(1D-myo-inositol-3,4-bisphosphate) + phosphate

Left side:
- 1,2-dihexadecanoyl-sn-glycero-3-phospho-(1D-myo-inositol-3,4,5-trisphosphate) [1,2-dihexadecanoyl-sn-glycero-3-phospho-(1D-myo-inositol-3,4,5-trisphosphate)(7−)]: CHEBI:83420; formula C41H75O22P4, charge -7; SMILES CCCCCCCCCCCCCCCC(=O)OC[C@H](COP(=O)([O-])O[C@H]1[C@H](O)[C@@H](OP(=O)([O-])[O-])[C@H](OP(=O)([O-])[O-])[C@@H](OP(=O)([O-])[O-])[C@H]1O)OC(=O)CCCCCCCCCCCCCCC
- H2O [water]: CHEBI:15377; formula H2O, charge 0; SMILES O
Right side:
- 1,2-dihexadecanoyl-sn-glycero-3-phospho-(1D-myo-inositol-3,4-bisphosphate) [1,2-dihexadecanoyl-sn-glycero-3-phospho-(1D-myo-inositol-3,4-bisphosphate)(5−)]: CHEBI:83422; formula C41H76O19P3, charge -5; SMILES CCCCCCCCCCCCCCCC(=O)OC[C@H](COP(=O)([O-])O[C@H]1[C@H](O)[C@@H](O)[C@H](OP(=O)([O-])[O-])[C@@H](OP(=O)([O-])[O-])[C@H]1O)OC(=O)CCCCCCCCCCCCCCC
- phosphate [hydrogenphosphate]: CHEBI:43474; formula HO4P, charge -2; SMILES O=P([O-])([O-])O
Reaction SMILES (left to right): CCCCCCCCCCCCCCCC(=O)OC[C@H](COP(=O)([O-])O[C@H]1[C@H](O)[C@@H](OP(=O)([O-])[O-])[C@H](OP(=O)([O-])[O-])[C@@H](OP(=O)([O-])[O-])[C@H]1O)OC(=O)CCCCCCCCCCCCCCC.[H]O[H]>>CCCCCCCCCCCCCCCC(=O)OC[C@H](COP(=O)([O-])O[C@H]1[C@H](O)[C@@H](O)[C@H](OP(=O)([O-])[O-])[C@@H](OP(=O)([O-])[O-])[C@H]1O)OC(=O)CCCCCCCCCCCCCCC.O=P([O-])([O-])O
Status: approved, chemically balanced.
Gene Ontology function: GO:0034485 phosphatidylinositol-3,4,5-trisphosphate 5-phosphatase activity
Specific form of: a 1,2-diacyl-sn-glycero-3-phospho-(1D-myo-inositol-3,4,5-trisphosphate) + H2O = a 1,2-diacyl-sn-glycero-3-phospho-(1D-myo-inositol-3,4-bisphosphate) + phosphate (RHEA:25528)

Enzymes curated in Swiss-Prot (5 proteins, 5 organisms):
- Homo sapiens (Human): INPPL1, Phosphatidylinositol 3,4,5-trisphosphate 5-phosphatase 2 (O15357; physiological direction left-to-right; experimental; PMID:16824732)
- Canis lupus familiaris (Dog) (Canis familiaris): INPPL1, Phosphatidylinositol 3,4,5-trisphosphate 5-phosphatase 2 (A0A8I3NFE2; physiological direction left-to-right; by similarity)
- Mus musculus (Mouse): Inppl1, Phosphatidylinositol 3,4,5-trisphosphate 5-phosphatase 2 (Q6P549; physiological direction left-to-right; by similarity)
- Rattus norvegicus (Rat): Inppl1, Phosphatidylinositol 3,4,5-trisphosphate 5-phosphatase 2 (Q9WVR3; physiological direction left-to-right; by similarity)
- Sus scrofa (Pig): INPPL1, Phosphatidylinositol 3,4,5-trisphosphate 5-phosphatase 2 (D7PF45; physiological direction left-to-right; by similarity)

Literature: PMID:16824732
